Review of Bile Acid Metabolism and Signaling in Cognitive Dysfunction-Related Diseases
A Review of Bile Acid Metabolism and Signaling in Cognitive Dysfunction-Related Diseases. Ze-Bin Weng, et al. Oxid Med Cell Longev. 2022;2022:4289383. PMC8933076, F3

BA metabolism in the brain and its association with cognitive dysfunction-related diseases. In the brain, cholesterol is oxidized to 24-OH via CYP46A1. The 24-OH can easily exit the brain through the ABCA1. This is the main way of cholesterol clearance in the brain. ① In AD, the BBB is broken due to the hydrophobic environment created by an increase in blood lipids (hyperlipidemia and hypercholesterolemia), which allows toxins produced by the gut flora to penetrate the brain. Secondary BAs damage neurons that produce CYP46A1, simultaneously activating FXR and reducing the expression of CYP46A1. As a result, the cholesterol clearance pathway in the brain is disrupted, and the high-cholesterol environment in the brain positively regulates β- and γ-secretase expression, increasing the amyloid protein production pathway, leading to the deposition of Aβ in the brain. ② In addition, neuroinflammation caused by activation of microglia in HE is thought to be closely associated with the development of cognitive dysfunction. Specific conjugated BAs in the brain induce microglial activation and secrete proinflammatory factors by activating S1P2R. This process is not directly acted on microglia but through signal transduction communication between neurons and microglia, which is mediated by CCL2.

Candidate Homo sapiens genes, from OCR of the figure and alias matching: CCL2, BAS, CYP46A1
